MNXR198357: reaction in the MetaNetX namespace

Reaction: (Z)-pent-3-ene-2-one + H(+) + NADPH = pentan-2-one + NADP(+)
Mass and charge balanced.
EC numbers: 1.3.1

The same reaction in each source database:
- SABIO-RK 15381: H+ + NADPH + 3-Penten-2-one = NADP+ + 2-Pentanone
